Left side:
- (2E,6Z,9Z,12Z,15Z,18Z)-tetracosahexaenoyl-CoA [(2E,6Z,9Z,12Z,15Z,18Z)-tetracosahexaenoyl-CoA(4−)]: CHEBI:76364; formula C45H66N7O17P3S, charge -4; SMILES CCCCC/C=C\C/C=C\C/C=C\C/C=C\C/C=C\CC/C=C/C(=O)SCCNC(=O)CCNC(=O)[C@H](O)C(C)(C)COP(=O)([O-])OP(=O)([O-])OC[C@H]1O[C@@H](n2cnc3c(N)ncnc32)[C@H](O)[C@@H]1OP(=O)([O-])[O-]
- H2O [water]: CHEBI:15377; formula H2O, charge 0; SMILES O
Right side:
- (3R)-hydroxy-(6Z,9Z,12Z,15Z,18Z)-tetracosapentaenoyl-CoA [(3R,6Z,9Z,12Z,15Z,18Z)-3-hydroxytetracosapentaenoyl-CoA(4−)]: CHEBI:233764; formula C45H68N7O18P3S, charge -4; SMILES CCCCC/C=C\C/C=C\C/C=C\C/C=C\C/C=C\CC[C@@H](O)CC(=O)SCCNC(=O)CCNC(=O)[C@H](O)C(C)(C)COP(=O)([O-])OP(=O)([O-])OC[C@H]1O[C@@H](n2cnc3c(N)ncnc32)[C@H](O)[C@@H]1OP(=O)([O-])[O-]
Reaction SMILES (left to right): CCCCC/C=C\C/C=C\C/C=C\C/C=C\C/C=C\CC/C=C/C(=O)SCCNC(=O)CCNC(=O)[C@H](O)C(C)(C)COP(=O)([O-])OP(=O)([O-])OC[C@H]1O[C@@H](N2C=NC3=C2N=CN=C3N)[C@H](O)[C@@H]1OP(=O)([O-])[O-].[H]O[H]>>CCCCC/C=C\C/C=C\C/C=C\C/C=C\C/C=C\CC[C@@H](O)CC(=O)SCCNC(=O)CCNC(=O)[C@H](O)C(C)(C)COP(=O)([O-])OP(=O)([O-])OC[C@H]1O[C@@H](N2C=NC3=C2N=CN=C3N)[C@H](O)[C@@H]1OP(=O)([O-])[O-]
Status: preliminary, chemically balanced.

Enzymes curated in Swiss-Prot (3 proteins, 3 organisms):
- Homo sapiens (Human): HSD17B4, Peroxisomal multifunctional enzyme type 2 (P51659; physiological direction left-to-right; curator inference; PMID:11734571)
- Mus musculus (Mouse): Hsd17b4, Peroxisomal multifunctional enzyme type 2 (P51660; physiological direction left-to-right; by similarity)
- Rattus norvegicus (Rat): Hsd17b4, Peroxisomal multifunctional enzyme type 2 (P97852; physiological direction left-to-right; by similarity)

Literature: PMID:35951481

These participants make up RHEA:84379: (2E,6Z,9Z,12Z,15Z,18Z)-tetracosahexaenoyl-CoA + H2O = (3R)-hydroxy-(6Z,9Z,12Z,15Z,18Z)-tetracosapentaenoyl-CoA
Comment: Inferred from experimental evidence in parent RHEA:45812.
Specific form of: a very-long-chain (3R)-3-hydroxyacyl-CoA = a very-long-chain (2E)-enoyl-CoA + H2O (RHEA:45812)
